Type: protein
Organism: Homo sapiens

Curated causal relations that act on it:
CSKMT (Citrate synthase-lysine N-methyltransferase CSKMT, mitochondrial) down-regulates the activity of [this protein] by methylation at Lys395 (LLEQGKAkNPWPNVD).
  Evidence (PMID 34929314): A mitochondrial matrix-located methyltransferase, methyltransferase-like protein 12 (METTL12), has been reported to methylate [this protein] on the lysine 368 (K368) [15] and K395 residues [16] which are near the active site of [this protein]. The methylation on K395 inhibits [this protein] activity, which can be antagonized by its substrate oxaloacetate.

Regulated entity: CS
Identifier: O75390
Protein name: Citrate synthase, mitochondrial